osomolarity two-component system, response regulator SKN7
KEGG ortholog K15859
Symbol: SKN7

[Pathways]
- Two-component system (map02020)

[Functional classification]
- KEGG Orthology (KO) > Brite Hierarchies > Protein families: signaling and cellular processes > Two-component system
- Two-component system > Other families > SLN1-YPD1-SSK1/SKN7 (osmosensing)

[Genes in model organisms]
- Saccharomyces cerevisiae (budding yeast): SKN7
- Schizosaccharomyces pombe (fission yeast): prr1

[Cross-references]
- COG: COG0784 COG5169
- GO: 0000156

[References]
- Li S et al. The yeast histidine protein kinase, Sln1p, mediates phosphotransfer to two response regulators, Ssk1p and Skn7p. EMBO J 17:6952-62 (1998) PMID:9843501
- Raitt DC et al. The Skn7 response regulator of Saccharomyces cerevisiae interacts with Hsf1 in vivo and is required for the induction of heat shock genes by oxidative stress. Mol Biol Cell 11:2335-47 (2000) doi:10.1091/mbc.11.7.2335
- Janiak-Spens F et al. Novel role for an HPt domain in stabilizing the phosphorylated state of a response regulator domain. J Bacteriol 182:6673-8 (2000) doi:10.1128/JB.182.23.6673-6678.2000
